MNXR153592: formylmethanofuran:H4SPT N-formyltransferase (b)

Reaction: 5,6,7,8-tetrahydrosarcinapterin (MNXM1462) + formyl-methanofuran b (MNXM7361) = methanofuran b (MNXM726270) + formyltetrahydrosarcinapterin (MNXM728417)
Not balanced or not checked.

The same reaction in each source database:
- ModelSEED rxn10522 (formylmethanofuran:H4SPT N-formyltransferase (b); FMFTSPFT(b)): H+ + formylmethanofuran b + tetrahydrosarcinapterin = formyltetrahydrosarcinapterin + methanofuran b
